Network: Intrinsic pathway of coagulation cascade, F12 activation
KEGG network element N01506, Homo sapiens
Type: Reference

## Definition
F12 -- Kallikrein -> F12a

## Steps
1. F12 is converted or moved to F12a (Coagulation factor XIIa) by Kallikrein (Plasma kallikrein).

## Metabolites
* Plasma kallikrein (C01715)
* Coagulation factor XIIa (C03379)

## Genes
* F12; coagulation factor XII (GeneID 2161)

## Network maps
* Coagulation cascade (nt06514)

## Pathways
* Complement and coagulation cascades (hsa04610)

## References
* Schmaier AH and Stavrou EX. Factor XII - What's important but not commonly thought about. Res Pract Thromb Haemost 3:599-606 (2019) doi:10.1002/rth2.12235
* Palta S et al. Overview of the coagulation system. Indian J Anaesth 58:515-23 (2014) doi:10.4103/0019-5049.144643
* Moreau ME et al. The kallikrein-kinin system: current and future pharmacological targets. J Pharmacol Sci 99:6-38 (2005) doi:10.1254/jphs.srj05001x
* Albert-Weissenberger C et al. Role of the kallikrein-kinin system in traumatic brain injury. Front Cell Neurosci 8:345 (2014) doi:10.3389/fncel.2014.00345
